agroclavine dehydrogenase
Rhea reaction RHEA:34059

Enzyme classification: EC 1.5.1.46, agroclavine dehydrogenase
Equation: agroclavine + NADP(+) = didehydroagroclavine + NADPH + H(+)
Left side:
- agroclavine [agroclavine(1+)]: CHEBI:65042; formula C16H19N2, charge 1; SMILES CC1=C[C@@H]2c3cccc4[nH]cc(c34)C[C@H]2[NH+](C)C1
- NADP(+) [NADP(3−)]: CHEBI:58349; formula C21H25N7O17P3, charge -3; SMILES NC(=O)c1ccc[n+]([C@@H]2O[C@H](COP(=O)([O-])OP(=O)([O-])OC[C@H]3O[C@@H](n4cnc5c(N)ncnc54)[C@H](OP(=O)([O-])[O-])[C@@H]3O)[C@@H](O)[C@H]2O)c1
Right side:
- didehydroagroclavine: CHEBI:65036; formula C16H17N2, charge 1; SMILES CC1=C[C@@H]2c3cccc4[nH]cc(c34)C[C@H]2[N+](C)=C1
- NADPH [NADPH(4−)]: CHEBI:57783; formula C21H26N7O17P3, charge -4; SMILES NC(=O)C1=CN([C@@H]2O[C@H](COP(=O)([O-])OP(=O)([O-])OC[C@H]3O[C@@H](n4cnc5c(N)ncnc54)[C@H](OP(=O)([O-])[O-])[C@@H]3O)[C@@H](O)[C@H]2O)C=CC1
- H(+) [hydron]: CHEBI:15378; formula H, charge 1; SMILES [H+]
Reaction SMILES (left to right): [H][C@@]12C/C3=C/NC4=CC=CC(=C43)[C@@]1([H])C=C(C)C[NH+]2C.NC(=O)C1=CC=C[N+]([C@@H]2O[C@H](COP(=O)([O-])OP(=O)([O-])OC[C@H]3O[C@@H](N4C=NC5=C4N=CN=C5N)[C@H](OP(=O)([O-])[O-])[C@@H]3O)[C@@H](O)[C@H]2O)=C1>>[H][C@@]12C/C3=C/NC4=C3C(=CC=C4)[C@@]1([H])C=C(C)C=[N+]2C.NC(=O)C1=CN([C@@H]2O[C@H](COP(=O)([O-])OP(=O)([O-])OC[C@H]3O[C@@H](N4C=NC5=C4N=CN=C5N)[C@H](OP(=O)([O-])[O-])[C@@H]3O)[C@@H](O)[C@H]2O)C=CC1.[H+]
Status: approved, chemically balanced.
Cross-references: MetaCyc RXN-11390; KEGG R10229

Enzymes curated in Swiss-Prot (4 proteins, 4 organisms):
- Claviceps purpurea (Ergot fungus) (Sphacelia segetum): easG, Agroclavine dehydrogenase (P0CT21; experimental; PMID:21494745)
- Claviceps purpurea (strain 20.1) (Ergot fungus) (Sphacelia segetum): easG, Agroclavine dehydrogenase (M1WEN5; experimental; PMID:21494745)
- Claviceps fusiformis (Ergot fungus): easG, Agroclavine dehydrogenase (A8C7S1; by similarity)
- Epichloe festucae var. lolii (Neotyphodium lolii) (Acremonium lolii): easG, Agroclavine dehydrogenase (A2TBU1; by similarity)

Literature: PMID:21494745
